Clonidine
Macaca fascicularis, Comparative Toxicogenomics Database, MeSH D003000

Effects on cell and tissue processes:
- Clonidine affects regulation of blood pressure, in Cardiovascular System (PMID 38692910)
- Clonidine affects regulation of heart rate, in Cardiovascular System (PMID 38692910)
- Clonidine affects temperature homeostasis, in Body Regions (PMID 38692910)
